Category: TSG
Organism: Homo sapiens
Source: CancerGeneCensus, role

Members (190):
- ACVR1B, ACVR2A, AMER1, APC, ARHGAP35, ARHGEF10, ARHGEF10L, ARID1B, ARID2, ASXL1, ASXL2, ATM, ATP2B3, ATR, ATRX, AXIN1, AXIN2, B2M, BAP1, BARD1, BAX, BAZ1A, BLM, BRCA1, BRCA2, BRIP1, BTG2, BUB1B, CASP3, CASP8, CASP9, CBLB, CCNC, CDC73, CDH1, CDH10, CDK12, CDKN1B, CDKN2A, CDKN2C, CEBPA, CHD2, CHEK2, CNOT3, CNTNAP2, CPEB3, CSMD3, CTCF, CUL3, CYLD
- DDX3X, DICER1, DNM2, DNMT3A, DROSHA, EED, ELF3, ERCC2, ERCC3, ERCC4, ERCC5, ETNK1, EXT2, FANCA, FANCC, FANCD2, FANCE, FANCF, FANCG, FAS, FAT1, FAT4, FBLN2, FBXO11, FBXW7, FEN1, FH, FLCN, GPC5, GRIN2A, HNF1A, ID3, IGF2BP2, KDM5C, KEAP1, KLF6, KMT2C, LARP4B, LATS1, LATS2, LEPROTL1, LRP1B, LZTR1, MAX, MED12, MEN1, MGMT, MLH1, MSH2, MSH6
- MUTYH, N4BP2, NBN, NCOR1, NCOR2, NF2, NFKBIE, NTHL1, PALB2, PBRM1, PHF6, PHOX2B, PIK3R1, PMS2, POLD1, POLE, POLG, POT1, PPP2R1A, PPP6C, PRDM1, PRDM2, PRF1, PTCH1, PTEN, PTPN13, PTPN6, PTPRB, PTPRC, PTPRD, PTPRT, RAD17, RAD50, RAD51C, RAD51D, RASA1, RB1, RBM10, RFWD3, RNF43, ROBO2, RPL10, RPL5, RXRA, SBDS, SDHA, SDHAF2, SDHB, SDHC, SDHD
- SETD1B, SETD2, SFRP4, SH2B3, SIRPA, SMAD2, SMAD3, SMAD4, SMARCA4, SMARCB1, SMARCD1, SMARCE1, SMC1A, SOCS1, SOX21, SPEN, SPOP, STAG1, STAG2, STK11, SUFU, TENT5C, TET2, TGFBR2, TMEM127, TNFAIP3, TNFRSF14, TRAF7, TSC1, TSC2, USP44, VHL, WNK2, WRN, XPA, XPC, ZFHX3, ZMYM3, ZNRF3, ZRSR2